Deleted entry
EC 3.1.4.36
